sox14 (ZFIN:ZDB-GENE-051113-268)
GO-CAM causal activity model. Organism: Danio rerio.

Annotated activities:
- sox14 acts causally upstream of or within hypothalamus development [PMID 18077674]